reserpine
Type: chemical
Organism: Homo sapiens
Identifier: CHEBI:28487

Targets:
reserpine (chemical) down-regulates the activity of SLC18A1 by chemical inhibition. PMID 8643547
reserpine (chemical) down-regulates the activity of SLC18A2 by chemical inhibition. PMID 8643547